Reaction: Carbamoyl phosphate <=> Cyclic amidine
KEGG reaction R01400

Equation
Carbamoyl phosphate <=> Cyclic amidine

Compounds
Carbamoyl phosphate (C00169, CH4NO5P)
Cyclic amidine (C06059)

Comment
general reaction (see R01397+R01993 and following reactions, map00240)
incomplete reaction
